Data on one enzyme class from the literature (BRENDA) (part 21 of 21)
Reaction: Release of an N-terminal amino acid, Xaa-/-Yaa- from a peptide, amide or arylamide. Xaa is preferably Ala, but may be most amino acids including Pro (slow action). When a terminal hydrophobic residue is followed by a prolyl residue, the two may be released as an intact Xaa-Pro dipeptide

Enzyme: EC 3.4.11.2: membrane alanyl aminopeptidase.
Names used:
- APN; further papers [Mabjeesh 2005, Bauvois 2006, Gasparello-Clemente 2003, Wentworth 2005, Yang 2008, Uehara 2009, Li 2008, Shim 2008, Wang 2008, Tu 2008, Shang 2008b, Shang 2009, Li 2009a, Li 2009b, Mawrin 2009, Morikawa 2009, Morikawa 2008a, Morikawa 2008b, Ansorge 2009, Kawai 2009, Stankovic 2008, Zhang 2008b, Gabrilovac 2008, Takano 2008, Kuehlmann 2009]
- APN; further papers [Li 2009c, Teranishi 2008, Mina-Osorio 2008, Grzywa 2010a, Yang 2009, Liu 2009a, Inagaki 2010, Hausheer 2011, Cui 2010, Li 2010, Padia 2010, Liu 2009b, Nam 2010, Weglarz-Tomczak 2016, Linz 2015]
- APN-1; Lymantria dispar [Valaitis 2008]
- APN-PI; Rattus norvegicus [Gasparello-Clemente 2003]
- APN/CD13; Homo sapiens [Bauvois 2003]
- APN1; Bombyx mori, Plutella xylostella, Heliothis virescens, Epiphyas postvittana, Aedes aegypti [Atsumi 2005, Adang 2004, Chen 2009]
- APN2; Anopheles gambiae [Zhang 2008a]
- APN3; Helicoverpa armigera [Wang 2005a]
- APN96; Bombyx mori [Shitomi 2006]
- basic aminopeptidase; Rattus norvegicus, Oncorhynchus mykiss, Sparus aurata [Agirregoitia 2005]
- beta-alanyl aminopeptidase; Pseudomonas aeruginosa [Zaytsev 2008]
- CD13; Homo sapiens, Mus musculus, Sus scrofa, Rattus norvegicus [Bauvois 2003, Lendeckel 2004, Thielitz 2004, Riemann 2005, Saitoh 2006, Fontijn 2006, Fukasawa 2006, Xu 2005, Gabrilovac 2004, Chang 2005, Vijgen 2004, Kehlen 2004, Alfalah 2006, Cowburn 2006, Roecken 2005, Mina-Osorio 2005, Mina-Osorio 2006a, Kunii 2005, Bauvois 2006, Ichimura 2006, Kasman 2005, Wentworth 2005, Li 2008, Shim 2008, Grzywa 2008]
- CD13; further papers [Wang 2008, Tu 2008, Shang 2009, Li 2009a, Li 2009b, Mawrin 2009, Ansorge 2009, Kawai 2009, Stankovic 2008, Zhang 2008b, Gabrilovac 2008, Cai 2008, Kuehlmann 2009, Li 2009c, Mina-Osorio 2008, Grzywa 2010a, Yang 2009, Liu 2009a, Grzywa 2010b, Inagaki 2010, Saxena 2010, Cui 2010, Li 2010, Liu 2009b, Nam 2010]
- CD13; further papers [Shibata 2016]
- CD13 (cluster differentiation antigen); Homo sapiens [Turner 2004]
- Cl--activated aminopeptidase; Bos taurus [Migita 2006]
- Cys-Gly-dipeptidase; Sus scrofa [Turner 2004]
- cysteinyl-glycinase; Sus scrofa [Turner 2004]
- dipeptidase; Mus musculus [Tsirulnikov 2012]
- DP; Mus musculus [Tsirulnikov 2012]
- EC 3.4.1.2 (formerly); Rattus norvegicus, Sus scrofa [Noble 2000]
- ENPEP; Rattus norvegicus [Quesada 2017]
- ePepN; Escherichia coli [Addlagatta 2008]
- extracellular aminopeptidase; Citrullus lanatus subsp. vulgaris [Barth 2005]
- GP150; Homo sapiens [Zhang 2008b]
- L,(L/D)-aminopeptidase; Cavia porcellus [Krstanovic 2006]
- LAP; Homo sapiens [Gong 2016]
- lap3; Homo sapiens [Gong 2016]
- LeuAP M; Rattus norvegicus [Banegas 2006]
- leucine aminopeptidase; Homo sapiens [Gong 2016]
- M1 alanine aminopeptidase; Plasmodium falciparum [Krishnamoorthy 2013]
- mAAP; Homo sapiens, Rattus norvegicus, Sus scrofa, Oryctolagus cuniculus, Lactococcus lactis, Lymantria dispar [Lendeckel 2004, Thielitz 2004, Turner 2004, Mawrin 2009]
- membrane alanyl aminopeptidase N; Acyrthosiphon pisum [Linz 2015]
- membrane alanyl-aminopeptidase; Homo sapiens [Mawrin 2009]
- Microsomal aminopeptidase; Sus scrofa, Homo sapiens [Li 2008, Zhang 2008b]
- microsomal leucine aminopeptidase; Rattus norvegicus, Homo sapiens [Banegas 2006, Gong 2016]
- neutral aminopeptidase; Homo sapiens [Fontijn 2006]
- NmAPN; Neisseria meningitidis [Weglarz-Tomczak 2013]
- p146; Homo sapiens [Zhang 2008b]
- p146 type II alveolar epithelial cell antigen; Sus scrofa [Turner 2004]
- p161; Homo sapiens [Zhang 2008b]
- particle-bound aminopeptidase; Homo sapiens [Zhang 2008b]
- PepN; Streptomyces lividans, Escherichia coli, Neisseria meningitidis serogroup B [Butler 2004, Golich 2006, Bhosale 2010, Bhosale 2013, Weglarz-Tomczak 2016]
- peptidase N; Escherichia coli [Bhosale 2010, Bhosale 2013]
- plant aminopeptidase N; Cucumis sativus [Yamauchi 2001]
- puromycin-insensitive neutral aminopeptidase; Rattus norvegicus [Gasparello-Clemente 2003]

References:
[Noble 2000] Noble, F.; Luciani, N.; Da Nacimento, S.; Lai-Kuen, R.; Bischoff, L.; Chen, H.; Fournie-Zaluski, M.C.; Roques, B.P. Binding propeties of a highly potent and selecive iodinated aminopeptidase N inhibitor appropriate for radioautography (2000), FEBS Lett., 467, 81-86.
[Bauvois 2003] Bauvois, B.; Puiffe, M.L.; Bongui, J.B.; Paillat, S.; Monneret, C.; Dauzonne, D. Synthesis and biological evaluation of novel flavone-8-acetic acid derivatives as reversible inhibitors of aminopeptidase N/CD13 (2003), J. Med. Chem., 46, 3900-3913.
[Barth 2005] Barth, A.; Siekel, P.; Sedlarova, E.; Valent, A.; Tokhtaeva, E. Study of immobilized and extracellular aminopeptidases of watermelon (2005), Acta Histochem., 107, 253-259.
[Lendeckel 2004] Lendeckel, U.; Bukowska, A.; Laettig, J.H.; Brandt, W. Alanyl-aminopeptidases in human T cells. Structures and functions (2004), Aminopeptidases in Biology and Disease (Hooper, N. M. ; Lendechel, U. , eds. ), 2, 201-227.
[Atsumi 2005] Atsumi, S.; Mizuno, E.; Hara, H.; Nakanishi, K.; Kitami, M.; Miura, N.; Tabunoki, H.; Watanabe, A.; Sato, R. Location of the Bombyx mori aminopeptidase N type 1 binding site on Bacillus thuringiensis Cry1Aa toxin (2005), Appl. Environ. Microbiol., 71, 3966-3977.
[Thielitz 2004] Thielitz, A.; Bukowska, A.; Wolke, C.; Vetter, R.; Lendeckel, U.; Wrenger, S.; Hashimoto, Y.; Ansorge, S.; Gollnick, H.; Reinhold, D. Identification of extra- and intracellular alanyl aminopeptidases as new targets to modulate keratinocyte growth and differentiation (2004), Biochem. Biophys. Res. Commun., 321, 795-801.
[Riemann 2005] Riemann, D.; Tcherkes, A.; Hansen, G.H.; Wulfaenger, J.; Blosz, T.; Danielsen, E.M. Functional co-localization of monocytic aminopeptidase N/CD13 with the Fc gamma receptors CD32 and CD64 (2005), Biochem. Biophys. Res. Commun., 331, 1408-1412.
[Saitoh 2006] Saitoh, Y.; Koizumi, K.; Minami, T.; Sekine, K.; Sakurai, H.; Saiki, I. A derivative of aminopeptidase inhibitor (BE15) has a dual inhibitory effect of invasion and motility on tumor and endothelial cells (2006), Biol. Pharm. Bull., 29, 709-712.
[Yamauchi 2001] Yamauchi, Y.; Ejiri, Y.; Tanaka, K. Purification of an aminopeptidase preferentially releasing N-terminal alanine from cucumber leaves and its identification as a plant aminopeptidase N (2001), Biosci. Biotechnol. Biochem., 65, 2802-2805.
[Migita 2006] Migita, K.; Nishimura, T. Purification and characterization of a Cl--activated aminopeptidase from bovine skeletal muscle (2006), Biosci. Biotechnol. Biochem., 70, 1110-1117.
[Fontijn 2006] Fontijn, D.; Duyndam, M.C.; van Berkel, M.P.; Yuana, Y.; Shapiro, L.H.; Pinedo, H.M.; Broxterman, H.J.; Boven, E. CD13/Aminopeptidase N overexpression by basic fibroblast growth factor mediates enhanced invasiveness of 1F6 human melanoma cells (2006), Br. J. Cancer, 94, 1627-1636.
[Fukasawa 2006] Fukasawa, K.; Fujii, H.; Saitoh, Y.; Koizumi, K.; Aozuka, Y.; Sekine, K.; Yamada, M.; Saiki, I.; Nishikawa, K. Aminopeptidase N (APN/CD13) is selectively expressed in vascular endothelial cells and plays multiple roles in angiogenesis (2006), Cancer Lett., 243, 135-143.
[Xu 2005] Xu, W.; Li, Q. Progress in the development of aminopeptidase N (APN/CD13) inhibitors (2005), Curr. Med. Chem., 5, 281-301.
[Wang 2005a] Wang, G.R.; Liang, G.M.; Wu, K.M.; Guo, Y.Y. Gene cloning and sequencing of aminopeptidase N3, a putative receptor for Bacillus thuringiensis insecticidal Cry1Ac toxin in Helicoverpa armigera (Lepidoptera: Noctuidae) (2005), Eur. J. Entomol., 102, 13-19.
[Turner 2004] Turner, A.J. Membrane alanyl aminopeptidase (2004), Handbook of Proteolytic Enzymes (Barrett, J. ; Rawlings, N. D. ; Woessner, J. F. , eds. ), 1, 289-294.
[Adang 2004] Adang, M.J. Insect aminopeptidase N (2004), Handbook of Proteolytic Enzymes (Barrett, J. ; Rawlings, N. D. ; Woessner, J. F. , eds. ), 1, 296-299.
[Butler 2004] Butler, M.J. Aminopeptidase N (Streptomyces lividans) (2004), Handbook of Proteolytic Enzymes (Barrett, J. ; Rawlings, N. D. ; Woessner, J. F. , eds. ), 1, 322-323.
[Gabrilovac 2004] Gabrilovac, J.; Cupic, B.; Breljak, D.; Zekusic, M.; Boranic, M. Expression of CD13/aminopeptidase N and CD10/neutral endopeptidase on cultured human keratinocytes (2004), Immunol. Lett., 91, 39-47.
[Chang 2005] Chang, Y.W.; Chen, S.C.; Cheng, E.C.; Ko, Y.P.; Lin, Y.C.; Kao, Y.R.; Tsay, Y.G.; Yang, P.C.; Wu, C.W.; Roffler, S.R. CD13 (aminopeptidase N) can associate with tumor-associated antigen L6 and enhance the motility of human lung cancer cells (2005), Int. J. Cancer, 116, 243-252.
[Vijgen 2004] Vijgen, L.; Keyaerts, E.; Zlateva, K.; Van Ranst, M. Identification of six new polymorphisms in the human coronavirus 229E receptor gene (aminopeptidase N/CD13) (2004), Int. J. Infect. Dis., 8, 217-222.
[Kehlen 2004] Kehlen, A.; Geisler, M.; Olsen, J.; Sablotzki, A.; Langner, J.; Riemann, D. IL-10 and TGF-beta differ in their regulation of aminopeptidase N/CD13 expression in monocytes (2004), Int. J. Mol. Med., 13, 877-882.
[Shitomi 2006] Shitomi, Y.; Hayakawa, T.; Hossain, D.M.; Higuchi, M.; Miyamoto, K.; Nakanishi, K.; Sato, R.; Hori, H. A novel 96-kDa aminopeptidase localized on epithelial cell membranes of Bombyx mori midgut, which binds to Cry1Ac toxin of Bacillus thuringiensis (2006), J. Biochem., 139, 223-233.
[Alfalah 2006] Alfalah, M.; Krahn, M.P.; Wetzel, G.; von Horsten, S.; Wolke, C.; Hooper, N.; Kalinski, T.; Krueger, S.; Naim, H.Y.; Lendeckel, U. A mutation in aminopeptidase N (CD13) isolated from a patient suffering from leukemia leads to an arrest in the endoplasmic reticulum (2006), J. Biol. Chem., 281, 11894-11900.
[Cowburn 2006] Cowburn, A.S.; Sobolewski, A.; Reed, B.J.; Deighton, J.; Murray, J.; Cadwallader, K.A.; Bradley, J.R.; Chilvers, E.R. Aminopeptidase N (CD13) regulates tumor necrosis factor-alpha-induced apoptosis in human neutrophils (2006), J. Biol. Chem., 281, 12458-12467.
[Roecken 2005] Roecken, C.; Licht, J.; Roessner, A.; Carl-McGrath, S. Canalicular immunostaining of aminopeptidase N (CD13) as a diagnostic marker for hepatocellular carcinoma (2005), J. Clin. Pathol., 58, 1069-1075.
[Agirregoitia 2005] Agirregoitia, N.; Laiz-Carrion, R.; Varona, A.; Rio, M.P.; Mancera, J.M.; Irazusta, J. Distribution of peptidase activity in teleost and rat tissues (2005), J. Comp. Physiol. B, 175, 433-444.
[Mabjeesh 2005] Mabjeesh, S.J.; Gal-Garber, O.; Milgram, J.; Feuermann, Y.; Cohen-Zinder, M.; Shamay, A. Aminopeptidase N gene expression and abundance in caprine mammary gland is influenced by circulating plasma peptide (2005), J. Dairy Sci., 88, 2055-2064.
[Mina-Osorio 2005] Mina-Osorio, P.; Ortega, E. Aminopeptidase N (CD13) functionally interacts with FcgammaRs in human monocytes (2005), J. Leukocyte Biol., 77, 1008-1017.
[Mina-Osorio 2006a] Mina-Osorio, P.; Shapiro, L.H.; Ortega, E. CD13 in cell adhesion: aminopeptidase N (CD13) mediates homotypic aggregation of monocytic cells (2006), J. Leukocyte Biol., 79, 719-730.
[Kunii 2005] Kunii, R.; Nemoto, E.; Kanaya, S.; Tsubahara, T.; Shimauchi, H. Expression of CD13/aminopeptidase N on human gingival fibroblasts and up-regulation upon stimulation with interleukin-4 and interleukin-13 (2005), J. Periodontal Res., 40, 138-146.
[Bauvois 2006] Bauvois, B.; Dauzonne, D. Aminopeptidase-N/CD13 (EC 3.4.11.2) inhibitors: chemistry, biological evaluations, and therapeutic prospects (2006), Med. Res. Rev., 26, 88-130.
[Ichimura 2006] Ichimura, E.; Yamada, M.; Nishikawa, K.; Abe, F.; Nakajima, T. Immunohistochemical expression of aminopeptidase N (CD13) in human lung squamous cell carcinomas, with special reference to bestatin adjuvant therapy (2006), Pathol. Int., 56, 296-300.
[Gasparello-Clemente 2003] Gasparello-Clemente, E.; Casis, L.; Varona, A.; Gil, J.; Irazusta, J.; Silveira, P.F. Aminopeptidases in visceral organs during alterations in body fluid volume and osmolality (2003), Peptides, 24, 1367-1372.
[Krstanovic 2006] Krstanovic, M.; Brgles, M.; Halassy, B.; Frkanec, R.; Vrdoljak, A.; Branovic, K.; Tomasic, J.; Benedetti, F. Purification and characterization of L,(L/D)-aminopeptidase from guinea pig serum (2006), Prep. Biochem. Biotechnol., 36, 175-195.
[Golich 2006] Golich, F.C.; Han, M.; Crowder, M.W. Over-expression, purification, and characterization of aminopeptidase N from Escherichia coli (2006), Protein Expr. Purif., 47, 634-639.
[Kasman 2005] Kasman, L.M. CD13/aminopeptidase N and murine cytomegalovirus infection (2005), Virology, 334, 1-9.
[Wentworth 2005] Wentworth, D.E.; Tresnan, D.B.; Turner, B.C.; Lerman, I.R.; Bullis, B.; Hemmila, E.M.; Levis, R.; Shapiro, L.H.; Holmes, K.V. Cells of human aminopeptidase N (CD13) transgenic mice are infected by human coronavirus-229E in vitro, but not in vivo (2005), Virology, 335, 185-197.
[Banegas 2006] Banegas, I.; Prieto, I.; Vives, F.; Alba, F.; de Gasparo, M.; Segarra, A.B.; Hermoso, F.; Duran, R.; Ramirez, M. Brain aminopeptidases and hypertension (2006), J. Renin Angiotensin Aldosterone Syst., 7, 129-134.
[Zaytsev 2008] Zaytsev, A.V.; Anderson, R.J.; Bedernjak, A.; Groundwater, P.W.; Huang, Y.; Perry, J.D.; Orenga, S.; Roger-Dalbert, C.; James, A. Synthesis and testing of chromogenic phenoxazinone substrates for beta-alanyl aminopeptidase (2008), Org. Biomol. Chem., 6, 682-692.
[Yang 2008] Yang, L.E.; Sandberg, M.B.; Can, A.D.; Pihakaski-Maunsbach, K.; McDonough, A.A. Effects of dietary salt on renal Na+ transporter subcellular distribution, abundance, and phosphorylation status (2008), Am. J. Physiol. Renal Physiol., 295, F1003-F1016.
[Uehara 2009] Uehara, N.; Fujita, M.; Shimizu, T. Colorimetric assay of aminopeptidase N activity based on inhibition of the disassembly of gold nano-composites conjugated with a thermo-responsive copolymer (2009), Anal. Sci., 25, 267-273.
[Li 2008] Li, S.H.; Li, G.; Huang, H.M.; Xiong, F.; Liu, C.M.; Tu, G.G. The synthesis and preliminary activity assay in vitro of peptide-like derivatives as APN inhibitors (2008), Arch. Pharm. Res., 31, 1231-1239.
[Shim 2008] Shim, J.S.; Park, H.M.; Lee, J.; Kwon, H.J. Global and focused transcriptional profiling of small molecule aminopeptidase N inhibitor reveals its mechanism of angiogenesis inhibition (2008), Biochem. Biophys. Res. Commun., 371, 99-103.
[Zhang 2008a] Zhang, R.; Hua, G.; Andacht, T.M.; Adang, M.J. A 106-kDa aminopeptidase is a putative receptor for Bacillus thuringiensis Cry11Ba toxin in the mosquito Anopheles gambiae (2008), Biochemistry, 47, 11263-11272.
[Addlagatta 2008] Addlagatta, A.; Gay, L.; Matthews, B.W. Structural basis for the unusual specificity of Escherichia coli aminopeptidase N (2008), Biochemistry, 47, 5303-5311.
[Grzywa 2008] Grzywa, R.; Oleksyszyn, J. First synthesis of alpha-aminoalkyl-(N-substituted)thiocarbamoyl-phosphinates: inhibitors of aminopeptidase N (APN/CD13) with the new zinc-binding group (2008), Bioorg. Med. Chem. Lett., 18, 3734-3736.
[Wang 2008] Wang, Q.; Chen, M.; Zhu, H.; Zhang, J.; Fang, H.; Wang, B.; Xu, W. Design, synthesis, and QSAR studies of novel lysine derives as amino-peptidase N/CD13 inhibitors (2008), Bioorg. Med. Chem., 16, 5473-5481.
[Tu 2008] Tu, G.; Li, S.; Huang, H.; Li, G.; Xiong, F.; Mai, X.; Zhu, H.; Kuang, B.; Xu, W.F. Novel aminopeptidase N inhibitors derived from 1,3,4-thiadiazole scaffold (2008), Bioorg. Med. Chem., 16, 6663-6668.
[Shang 2008b] Shang, L.; Wang, Q.; Fang, H.; Mu, J.; Wang, X.; Yuan, Y.; Wang, B.; Xu, W. Novel 3-phenylpropane-1,2-diamine derivates as inhibitors of aminopeptidase N (APN) (2008), Bioorg. Med. Chem., 16, 9984-9990.
[Shang 2009] Shang, L.; Fang, H.; Zhu, H.; Wang, X.; Wang, Q.; Mu, J.; Wang, B.; Kishioka, S.; Xu, W. Design, synthesis and SAR studies of tripeptide analogs with the scaffold 3-phenylpropane-1,2-diamine as aminopeptidase N/CD13 inhibitors (2009), Bioorg. Med. Chem., 17, 2775-2784.
[Li 2009a] Li, X.; Wang, J.; Li, J.; Wu, J.; Li, Y.; Zhu, H.; Fan, R.; Xu, W. Novel aminopeptidase N inhibitors derived from antineoplaston AS2-5 (Part I) (2009), Bioorg. Med. Chem., 17, 3053-3060.
[Li 2009b] Li, X.; Wang, Y.; Wu, J.; Li, Y.; Wang, Q.; Xu, W. Novel aminopeptidase N inhibitors derived from antineoplaston AS2-5 (Part II) (2009), Bioorg. Med. Chem., 17, 3061-3071.
[Mawrin 2009] Mawrin, C.; Wolke, C.; Haase, D.; Krueger, S.; Firsching, R.; Keilhoff, G.; Paulus, W.; Gutmann, D.H.; Lal, A.; Lendeckel, U. Reduced activity of CD13/aminopeptidase N (APN) in aggressive meningiomas is associated with increased levels of SPARC (2009), Brain Pathol., 20, 200-210.
[Morikawa 2009] Morikawa, T.; Xie, H.; Wang, T.; Matsuda, H.; Yoshikawa, M. Acylated flavonol bisdesmosides, sinocrassosides A3-A7 and B3, with aminopeptidase N inhibitory activity from Sinocrassula indica (2009), Chem. Biodivers., 6, 411-420.
[Morikawa 2008a] Morikawa, T.; Xie, H.; Wang, T.; Matsuda, H.; Yoshikawa, M. Bioactive constituents from Chinese natural medicines. XXXII. aminopeptidase N and aldose reductase inhibitors from Sinocrassula indica: structures of sinocrassosides B4, B5, C1, and D1-D3 (2008), Chem. Pharm. Bull., 56, 1438-1444.
[Morikawa 2008b] Morikawa, T.; Funakoshi, K.; Ninomiya, K.; Yasuda, D.; Miyagawa, K.; Matsuda, H.; Yoshikawa, M. Medicinal foodstuffs. XXXIV. Structures of new prenylchalcones and prenylflavanones with TNF-alpha and aminopeptidase N inhibitory activities from Boesenbergia rotunda (2008), Chem. Pharm. Bull., 56, 956-962.
[Ansorge 2009] Ansorge, S.; Bank, U.; Heimburg, A.; Helmuth, M.; Koch, G.; Tadje, J.; Lendeckel, U.; Wolke, C.; Neubert, K.; Faust, J.; Fuchs, P.; Reinhold, D.; Thielitz, A.; Taeger, M. Recent insights into the role of dipeptidyl aminopeptidase IV (DPIV) and aminopeptidase N (APN) families in immune functions (2009), Clin. Chem. Lab. Med., 47, 253-261.
[Kawai 2009] Kawai, M.; Araragi, K.; Shimizu, Y.; Hara, Y. Identification of placental leucine aminopeptidase and triton-slowed aminopeptidase N in serum of pregnant women (2009), Clin. Chim. Acta, 400, 37-41.
[Stankovic 2008] Stankovic, M.; Vlahovic, P.; Avramovic, V.; Todorovic, M. Distribution of dipeptidyl peptidase IV in patients with chronic tonsillitis (2008), Clin. Vaccine Immunol., 15, 794-798.
[Zhang 2008b] Zhang, X.; Xu, W. Aminopeptidase N (APN/CD13) as a target for anti-cancer agent design (2008), Curr. Med. Chem., 15, 2850-2865.
[Valaitis 2008] Valaitis, A.P. Bacillus thuringiensis pore-forming toxins trigger massive shedding of GPI-anchored aminopeptidase N from gypsy moth midgut epithelial cells (2008), Insect Biochem. Mol. Biol., 38, 611-618.
[Gabrilovac 2008] Gabrilovac, J.; Breljak, D.; Cupic, B. Regulation of aminopeptidase N (EC 3.4.11.2; APN; CD13) on the HL-60 cell line by TGF-beta1 (2008), Int. Immunopharmacol., 8, 613-623.
[Cai 2008] Cai, J.; Kehoe, O.; Smith, G.M.; Hykin, P.; Boulton, M.E. The angiopoietin/Tie-2 system regulates pericyte survival and recruitment in diabetic retinopathy (2008), Invest. Ophthalmol. Vis. Sci., 49, 2163-2171.
[Takano 2008] Takano, T.; Katada, Y.; Moritoh, S.; Ogasawara, M.; Satoh, K.; Satoh, R.; Tanabe, M.; Hohdatsu, T. Analysis of the mechanism of antibody-dependent enhancement of feline infectious peritonitis virus infection: aminopeptidase N is not important and a process of acidification of the endosome is necessary (2008), J. Gen. Virol., 89, 1025-1029.
[Kuehlmann 2009] Kuehlmann, U.C.; Chwieralski, C.E.; van den Brule, S.; Roecken, C.; Reinhold, D.; Welte, T.; Buehling, F. Modulation of cytokine production and silica-induced lung fibrosis by inhibitors of aminopeptidase N and of dipeptidyl peptidase-IV-related proteases (2009), Life Sci., 84, 1-11.
[Li 2009c] Li, S.H.; Li, G.; Huang, H.M.; Xiong, F.; Mai, X.; Kuang, B.H.; Liu, C.M.; Tu, G.G. Synthesis of 1,3,4-thiadiazole derivatives as aminopeptidase N inhibitors (2009), Pharmazie, 64, 67-70.
[Teranishi 2008] Teranishi, J.; Ishiguro, H.; Hoshino, K.; Noguchi, K.; Kubota, Y.; Uemura, H. Evaluation of role of angiotensin III and aminopeptidases in prostate cancer cells (2008), Prostate, 68, 1666-1673.
[Mina-Osorio 2008] Mina-Osorio, P. The moonlighting enzyme CD13: old and new functions to target (2008), Trends Mol. Med., 14, 361-371.
[Bhosale 2010] Bhosale, M.; Pande, S.; Kumar, A.; Kairamkonda, S.; Nandi, D. Characterization of two M17 family members in Escherichia coli, Peptidase A and Peptidase B (2010), Biochem. Biophys. Res. Commun., 395, 76-81.
[Grzywa 2010a] Grzywa, R.; Oleksyszyn, J.; Salvesen, G.S.; Drag, M. Identification of very potent inhibitor of human aminopeptidase N (CD13) (2010), Bioorg. Med. Chem. Lett., 20, 2497-2499.
[Yang 2009] Yang, K.; Wang, Q.; Su, L.; Fang, H.; Wang, X.; Gong, J.; Wang, B.; Xu, W. Design and synthesis of novel chloramphenicol amine derivatives as potent aminopeptidase N (APN/CD13) inhibitors (2009), Bioorg. Med. Chem., 17, 3810-3817.
[Liu 2009a] Liu, Y.; Shang, L.; Fang, H.; Zhu, H.; Mu, J.; Wang, Q.; Wang, X.; Yuan, Y.; Xu, W. Design, synthesis, and preliminary studies of the activity of novel derivatives of N-cinnamoyl-L-aspartic acid as inhibitors of aminopeptidase N/CD13 (2009), Bioorg. Med. Chem., 17, 7398-7404.
[Grzywa 2010b] Grzywa, R.; Sokol, A.M.; Sienczyk, M.; Radziszewicz, M.; Kosciolek, B.; Carty, M.P.; Oleksyszyn, J. New aromatic monoesters of alpha-aminoaralkylphosphonic acids as inhibitors of aminopeptidase N/CD13 (2010), Bioorg. Med. Chem., 18, 2930-2936.
[Inagaki 2010] Inagaki, Y.; Tang, W.; Zhang, L.; Du, G.; Xu, W.; Kokudo, N. Novel aminopeptidase N (APN/CD13) inhibitor 24F can suppress invasion of hepatocellular carcinoma cells as well as angiogenesis (2010), Biosci. Trends, 4, 56-60.
[Hausheer 2011] Hausheer, F.H.; Parker, A.R.; Petluru, P.N.; Jair, K.W.; Chen, S.; Huang, Q.; Chen, X.; Ayala, P.Y.; Shanmugarajah, D.; Kochat, H. Mechanistic study of BNP7787-mediated cisplatin nephroprotection: modulation of human aminopeptidase N (2011), Cancer Chemother. Pharmacol., 67, 381-391.
[Saxena 2010] Saxena, A.; Rai, A.; Raina, V.; Seth, T.; Mitra, D.K. Expression of CD13/aminopeptidase N in precursor B-cell leukemia: role in growth regulation of B cells (2010), Cancer Immunol. Immunother., 59, 125-135.
[Cui 2010] Cui, S.X.; Qu, X.J.; Gao, Z.H.; Zhang, Y.S.; Zhang, X.F.; Zhao, C.R.; Xu, W.F.; Li, Q.B.; Han, J.X. Targeting aminopeptidase N (APN/CD13) with cyclic-imide peptidomimetics derivative CIP-13F inhibits the growth of human ovarian carcinoma cells (2010), Cancer Lett., 292, 153-162.
[Li 2010] Li, Q.; Fang, H.; Wang, X.; Xu, W. Novel cyclic-imide peptidomimetics as aminopeptidase N inhibitors. Structure-based design, chemistry and activity evaluation. II (2010), Eur. J. Med. Chem., 45, 1618-1626.
[Padia 2010] Padia, S.H.; Howell, N.L.; Kemp, B.A.; Fournie-Zaluski, M.C.; Roques, B.P.; Carey, R.M. Intrarenal aminopeptidase N inhibition restores defective angiotensin II type 2-mediated natriuresis in spontaneously hypertensive rats (2010), Hypertension, 55, 474-480.
[Chen 2009] Chen, J.; Aimanova, K.G.; Pan, S.; Gill, S.S. Identification and characterization of Aedes aegypti aminopeptidase N as a putative receptor of Bacillus thuringiensis Cry11A toxin (2009), Insect Biochem. Mol. Biol., 39, 688-696.
[Liu 2009b] Liu, B.; Li, G.; Sui, X.; Yin, J.; Wang, H.; Ren, X. Expression and functional analysis of porcine aminopeptidase N produced in prokaryotic expression system (2009), J. Biotechnol., 141, 91-96.
[Nam 2010] Nam, E.; Lee, C. Contribution of the porcine aminopeptidase N (CD13) receptor density to porcine epidemic diarrhea virus infection (2010), Vet. Microbiol., 144, 41-50.
[Tsirulnikov 2012] Tsirulnikov, K.; Abuladze, N.; Bragin, A.; Faull, K.; Cascio, D.; Damoiseaux, R.; Schibler, M.J.; Pushkin, A. Inhibition of aminoacylase 3 protects rat brain cortex neuronal cells from the toxicity of 4-hydroxy-2-nonenal mercapturate and 4-hydroxy-2-nonenal (2012), Toxicol. Appl. Pharmacol., 263, 303-314.
[Weglarz-Tomczak 2013] Weglarz-Tomczak, E.; Poreba, M.; Byzia, A.; Berlicki, L.; Nocek, B.; Mulligan, R.; Joachimiak, A.; Drag, M.; Mucha, A. An integrated approach to the ligand binding specificity of Neisseria meningitidis M1 alanine aminopeptidase by fluorogenic substrate profiling, inhibitory studies and molecular modeling (2013), Biochimie, 95, 419-428.
[Krishnamoorthy 2013] Krishnamoorthy, M.; Achary, A. Exploration of Sitagliptin as a potential inhibitor for the M1 Alanine aminopeptidase enzyme in Plasmodium falciparum using computational docking (2013), Bioinformation, 9, 293-298.
[Bhosale 2013] Bhosale, M.; Kumar, A.; Das, M.; Bhaskarla, C.; Agarwal, V.; Nandi, D. Catalytic activity of Peptidase N is required for adaptation of Escherichia coli to nutritional downshift and high temperature stress (2013), Microbiol. Res., 168, 56-64.
[Shibata 2016] Shibata, M.; Koike, M.; Kusumi, S.; Sato, N.; Uchiyama, Y. A specific tripeptidyl substrate for tripeptidyl peptidase activity is effectively hydrolyzed by alanyl aminopeptidase/aminopeptidase N/CD13 in the rat kidney (2016), Arch. Histol. Cytol., 76, 1-8 .
[Gong 2016] Gong, Q.; Shi, W.; Li, L.; Ma, H. Leucine aminopeptidase may contribute to the intrinsic resistance of cancer cells toward cisplatin as revealed by an ultrasensitive fluorescent probe (2016), Chem. Sci., 7, 788-792 .
[Weglarz-Tomczak 2016] Weglarz-Tomczak, E.; Berlicki, L.; Pawelczak, M.; Nocek, B.; Joachimiak, A.; Mucha, A. A structural insight into the P1S1 binding mode of diaminoethylphosphonic and phosphinic acids, selective inhibitors of alanine aminopeptidases (2016), Eur. J. Med. Chem., 117, 187-196 .
[Linz 2015] Linz, L.B.; Liu, S.; Chougule, N.P.; Bonning, B.C. In vitro evidence supports membrane alanyl aminopeptidase N as a receptor for a plant virus in the pea aphid vector (2015), J. Virol., 89, 11203-11212 .
[Quesada 2017] Quesada, A.; Segarra, A.B.; Montoro-Molina, S.; de Gracia, M.D.; Osuna, A.; O'Valle, F.; Gomez-Guzman, M.; Vargas, F.; Wangensteen, R. Glutamyl aminopeptidase in microvesicular and exosomal fractions of urine is related with renal dysfunction in cisplatin-treated rats (2017), PLoS ONE, 12, e0175462 .